A biochemical reaction

Equation
Cholic acid + NAD+ <=> 7-Oxodeoxycholate + NADH + H+

Compounds
NAD+ (C00003, C21H28N7O14P2)
NADH (C00004, C21H29N7O14P2)
H+ (C00080, H)
Cholic acid (C00695, C24H40O5)
7-Oxodeoxycholate (C04643, C24H38O5)

Substrate-product pairs
NAD+ / NADH (RC00001)
Cholic acid / 7-Oxodeoxycholate (RC00154)

The reaction described above: 3alpha,7alpha,12alpha-trihydroxy-5beta-cholanate:NAD+ 7-oxidoreductase
KEGG reaction R02792

Enzymes
7alpha-hydroxysteroid dehydrogenase (EC 1.1.1.159)

Cross-references
RHEA: 19412
